Pathway figure: Mechanisms involved in autophagy and fibrosis
Paper: Autophagy: A new therapeutic target for liver fibrosis. Yu-Qing Mao, et al. World J Hepatol. 2015 Aug 8;7(16):1982-1986. PMC4528272, Figure 1
Text mining of the figure suggests these Homo sapiens genes: MAPK12, PIK3R4, PIK3CA, SMAD6, SMAD1, PIK3R5, SMAD5, SMAD2, PIK3R6, AKT1, SMAD4, MAPK13, AKT3, MAPK14, PIK3CD, PIK3CG, AKT2, PIK3CB, TGFB2, MAPK11, SMAD7, SMAD3, TGFB3, MTOR, TGFB1, PIK3R3, SMAD9

Caption: Mechanisms involved in autophagy and fibrosis. (1) Phosphoinositide 3-kinase promotes phosphorylation of AKT, which subsequently leads to stimulation of mTOR and inhibition of autophagy. mTOR activation promotes hepatic fibrosis; (2) Autophagy fuels HSC activation, leading to hepatic fibrosis; (3) TGF-β promotes collagen synthesis and fibrosis via the Smad pathway. Furthermore, TGF-β stimulates autophagy via the non-Smad TAK1/MMK3/P38 pathway, leading to collagen degradation and fibrosis reduction; and (4) Autophagy attenuating ER stress and oxidative stress, and ultimately reduces fibrosis. mTOR: Mammalian target of rapamycin; HSC: Hepatic stellate cells; TGF-β: Transforming growth factor-β; TAK1/MMK3/P38: TGF-β-activated kinase 1-MAPK kinase 3-p38.
